# solute carrier family 1 (neutral amino acid transporter), member 4
KEGG ortholog K05615
Symbol: SLC1A4, SATT

[Diseases]
* Spastic tetraplegia, thin corpus callosum, and progressive microcephaly (H02282)

[Functional classification]
* KEGG Orthology (KO) > Brite Hierarchies > Protein families: signaling and cellular processes > Transporters
* Transporters > Solute carrier family (SLC) > SLC1: High-affinity glutamate and neutral amino acid transporter

[Genes in model organisms]
* Homo sapiens (human): SLC1A4
* Mus musculus (house mouse): Slc1a4
* Rattus norvegicus (rat): Slc1a4
* Danio rerio (zebrafish): slc1a4

[Cross-references]
* GO: 0015175
* TC: 2.A.23.3.1

[References]
* Arriza JL et al. Cloning and expression of a human neutral amino acid transporter with structural similarity to the glutamate transporter gene family. J Biol Chem 268:15329-32 (1993) PMID:8101838
* Damseh N et al. Mutations in SLC1A4, encoding the brain serine transporter, are associated with developmental delay, microcephaly and hypomyelination. J Med Genet 52:541-7 (2015) doi:10.1136/jmedgenet-2015-103104
